PIGW, phosphatidylinositol glycan anchor biosynthesis, class W (Macaca mulatta)

Lipid-related gene in the LIPID MAPS Proteome Database (LMP014556). Gene ID 717088. UniProt F7HT11.

Alternate names: phosphatidylinositol-glycan biosynthesis class W protein;
Map Location: chromosome:16
EC Number: 2.3.-.-
Function: Probable acetyltransferase, which acetylates the inositol ring of phosphatidylinositol during biosynthesis of GPI- anchor.
Pathway: Glycolipid biosynthesis; glycosylphosphatidylinositol- anchor biosynthesis.
Similarity: Belongs to the PIGW family.
Subcellular Location: Endoplasmic reticulum membrane ; Multi-pass membrane protein
KEGG pathways: Glycosylphosphatidylinositol(GPI)-anchor biosynthesis; GPI-anchor biosynthesis, core oligosaccharide; Metabolic pathways
GO function: transferase activity, transferring acyl groups (IEA)
GO process: GPI anchor biosynthetic process (IEA)
GO component: endoplasmic reticulum membrane (IEA); integral component of membrane (IEA)
Domains: GWT1